ApoE4 and SirT1 pathways
A small molecule ApoE4-targeted therapeutic candidate that normalizes sirtuin 1 levels and improves cognition in an Alzheimer’s disease mouse model. Jesus Campagna, et al. Sci Rep. 2018;8:17574. PMC6279743, F1

ApoE4 and SirT1 pathways. ApoE4 exacerbates AD-related pathology by increasing β pathway processing of full-length amyloid precursor protein (APP) and therefore Aβ production; and by decreasing astrocyte- and microglia-mediated Aβ clearance. ApoE4 expression is also associated with mitochondrial dysfunction and lysosomal leakage in AD. A reduction of SirT1 as a result of ApoE4 expression may be a major contributor to the deleterious effects of ApoE4 because this can lead to a decrease in the FOXO3-mediated antioxidant response, PGC1α-mediated radical oxygen species (ROS) sequestration, and ADAM10 expression. Decreases in SirT1 also increase p53-mediated apoptosis, NFκB-mediated Aβ toxicity, and acetylation of tau; all of which exacerbate AD pathology.
